Pathway: L-tryptophan biosynthesis
Organism: Mycobacterium sp. (strain MCS)

Class: Amino-acid biosynthesis

Sub-pathway: L-tryptophan from chorismate
Step 2 of 5: Anthranilate phosphoribosyltransferase, gene trpD (Mmcs_3290), UniProt Q1B6T7, EC 2.4.2.18
  N-(5-phospho-beta-D-ribosyl)anthranilate + diphosphate = 5-phospho-alpha-D-ribose 1-diphosphate + anthranilate [RHEA:11768]
  Cofactors: Mg(2+)
  Function: Catalyzes the transfer of the phosphoribosyl group of 5-phosphorylribose-1-pyrophosphate (PRPP) to anthranilate to yield N-(5'-phosphoribosyl)-anthranilate (PRA).
  Evidence for the pathway: by sequence model
Step 3 of 5: Phosphoribosyl isomerase A, gene priA (Mmcs_3059), UniProt Q1B7G8, EC 5.3.1.16, 5.3.1.24
  1-(5-phospho-beta-D-ribosyl)-5-[(5-phospho-beta-D-ribosylamino)methylideneamino]imidazole-4-carboxamide = 5-[(5-phospho-1-deoxy-D-ribulos-1-ylimino)methylamino]-1-(5-phospho-beta-D-ribosyl)imidazole-4-carboxamide [RHEA:15469]
  N-(5-phospho-beta-D-ribosyl)anthranilate = 1-(2-carboxyphenylamino)-1-deoxy-D-ribulose 5-phosphate [RHEA:21540]
  Location: Cytoplasm
  Function: Involved in both the histidine and tryptophan biosynthetic pathways.
  Evidence for the pathway: by sequence model
Step 4 of 5: Indole-3-glycerol phosphate synthase, gene trpC (Mmcs_3051), UniProt Q1B7H6, EC 4.1.1.48
  1-(2-carboxyphenylamino)-1-deoxy-D-ribulose 5-phosphate + H(+) = (1S,2R)-1-C-(indol-3-yl)glycerol 3-phosphate + CO2 + H2O [RHEA:23476]
  Evidence for the pathway: by sequence model
